retrograde transport endosome to Golgi (GO:0042147) (partial)
GO-CAM causal activity model. Organism: Schizosaccharomyces pombe.
Gene products: SPAC23D3.13c, SPAC26H5.07c, SPBC18A7.02c, grp1, rgp1, ric1, ryh1, sec74, snx3, syb1, tlg1, tlg2, vps17, vps26, vps29, vps35, vps45, vps5, vps51, vps52, vps53, vps54, vti1

Activities:
1. guanyl-nucleotide exchange factor activity, enabled by Ric1-Rgp1 guanyl-nucleotide exchange factor complex (made of rgp1, ric1)
   occurs in: Golgi apparatus
   part of: retrograde transport, endosome to Golgi [GO_REF:0000033]
   directly negatively regulates (-) step 2 (ryh1 GTPase activity)
2. GTPase activity, enabled by ryh1 [direct assay: PMID 20623139]
   occurs in: Golgi membrane [GO_REF:0000044]
   part of: retrograde transport, endosome to Golgi [GO_REF:0000033]
3. guanyl-nucleotide exchange factor activity, enabled by sec74 [evidence: GO_REF:0000002]
   occurs in: early endosome membrane [GO_REF:0000033]
   part of: retrograde transport, endosome to Golgi [GO_REF:0000033]
   directly negatively regulates (-) step 5 (protein GTPase activity) [evidence: GO_REF:0000002]
4. guanyl-nucleotide exchange factor activity, enabled by SPAC23D3.13c [biological aspect of ancestor: GO_REF:0000033]
   occurs in: early endosome membrane [GO_REF:0000033]
   part of: retrograde transport, endosome to Golgi [GO_REF:0000033]
   directly negatively regulates (-) step 5 (protein GTPase activity) [biological aspect of ancestor: GO_REF:0000033]
5. GTPase activity, enabled by protein
   part of: retrograde transport, endosome to Golgi
6. activity of vps45 [no data found: GO_REF:0000015]
   occurs in: Golgi membrane [GO_REF:0000033]
   part of: retrograde transport, endosome to Golgi [PMID 19251905]
   directly positively regulates (+) step 14 (SNARE complex SNAP receptor activity) [no data found: GO_REF:0000015]
7. protein-membrane adaptor activity, enabled by snx3 [evidence: GO_REF:0000002]
   part of: late endosome to Golgi transport [GO_REF:0000033]
   is constitutively upstream of step 8 (retromer, cargo-selective complex cargo adaptor activity) [evidence: GO_REF:0000002]
8. cargo adaptor activity, enabled by retromer, cargo-selective complex (made of vps26, vps29, vps35) [curator inference: GO_REF:0000111]
   occurs in: endosome [GO_REF:0000111]
   part of: retrograde transport, endosome to Golgi [GO_REF:0000111]
   is constitutively upstream of step 9 (retromer, tubulation complex membrane bending activity) [curator inference: GO_REF:0000111]
9. membrane bending activity, enabled by retromer, tubulation complex (made of vps17, vps5) [curator inference: GO_REF:0000111]
   occurs in: endosome [GO_REF:0000111]
   part of: endosome membrane tubulation [GO_REF:0000111]
   is causally upstream of, positive effect (+) step 10 (grp1 vesicle membrane tethering activity) [curator inference: GO_REF:0000111]
10. vesicle membrane tethering activity, enabled by grp1 [author statement supported by traceable reference: PMID 26793708]
   occurs in: Golgi membrane
   part of: retrograde transport, endosome to Golgi
   is constitutively upstream of step 11 (GARP complex vesicle membrane tethering activity) [author statement supported by traceable reference: PMID 26793708]
11. vesicle membrane tethering activity, enabled by GARP complex (made of vps51, vps52, vps53, vps54) [curator inference: GO_REF:0000111]
   occurs in: Golgi apparatus [GO_REF:0000111]
   part of: retrograde transport, endosome to Golgi [GO_REF:0000111]
   is constitutively upstream of step 14 (SNARE complex SNAP receptor activity) [curator inference: GO_REF:0000111]; step 13 (SPAC26H5.07c activity) [curator inference, sequence orthology: GO_REF:0000111, PMID 26157166]; step 12 (SPBC18A7.02c activity) [curator inference: GO_REF:0000111]
12. activity of SPBC18A7.02c [no data found: GO_REF:0000015]
   occurs in: Golgi membrane [PMID 16107716]
   part of: retrograde transport, endosome to Golgi [GO_REF:0000033]
13. activity of SPAC26H5.07c [no data found: GO_REF:0000015]
   occurs in: Golgi membrane [GO_REF:0000024]
   part of: retrograde transport, endosome to Golgi [GO_REF:0000033]
14. SNAP receptor activity, enabled by SNARE complex (made of syb1, tlg1, tlg2, vti1) [curator inference: GO_REF:0000111]
   occurs in: Golgi membrane [GO_REF:0000111]
   part of: retrograde transport, endosome to Golgi [GO_REF:0000111]